A biochemical reaction

Equation
2-Hydroxy-6-oxo-7-methylocta-2,4-dienoate + H2O <=> 2-Methylpropanoate + 2-Hydroxy-2,4-pentadienoate

Compounds
H2O (C00001, H2O)
2-Hydroxy-2,4-pentadienoate (C00596, C5H6O3)
2-Methylpropanoate (C02632, C4H8O2)
2-Hydroxy-6-oxo-7-methylocta-2,4-dienoate (C06582, C9H12O4)

Substrate-product pairs
2-Hydroxy-2,4-pentadienoate / 2-Hydroxy-6-oxo-7-methylocta-2,4-dienoate (RC00753)
2-Methylpropanoate / 2-Hydroxy-6-oxo-7-methylocta-2,4-dienoate (RC01339)

Pathways
Xylene degradation (map00622)
Metabolic pathways (map01100)
Microbial metabolism in diverse environments (map01120)
Degradation of aromatic compounds (map01220)

Modules
Cumate degradation, p-cumate => 2-oxopent-4-enoate + 2-methylpropanoate (M00539)

Name of this reaction: 2-hydroxy-6-oxo-7-methylocta-2,4-dienoate acylhydrolase
KEGG reaction R05364

Enzymes
(EC 3.7.1.-)

Orthologs
HOMODA hydrolase (cmtE, K10623)

Comment
CmtE

Cross-references
RHEA: 42579
